MNXR152625: (3R)-hydroxymyristoyl-ACP dehydratase

Reaction: O-(S-3R-hydroxytetradecanoylpantetheine-4'-phosphoryl)-L-serine residue = O-(S-2E-tetradecenoylpantetheine-4'-phosphoryl)-L-serine residue + H2O
Mass and charge balanced.
EC numbers: 2.3.1.85 (fatty-acid synthase system); 2.3.1.86 (fatty-acyl-CoA synthase system); 4.2.1.59 (3-hydroxyacyl-[acyl-carrier-protein] dehydratase)

The same reaction in each source database:
- MetaCyc RXN-9537 ((3R)-hydroxymyristoyl-ACP dehydratase): a (3R)-3-hydroxytetradecanoyl-[acp] => a (2E)-tetradec-2-enoyl-[acp] + H2O
- MetaCyc RXN66-637: a (3R)-3-hydroxytetradecanoyl-[acp domain within a fatty acid synthase] => a (2E)-tetradec-2-enoyl-[acp domain within a fatty acid synthase] + H2O
